Pathway figure: Finding memo: versatile interactions of the VPS10p-Domain receptors in Alzheimer’s disease
Paper: Finding memo: versatile interactions of the VPS10p-Domain receptors in Alzheimer’s disease. Alena Salasova, et al. Mol Neurodegener. 2022;17:74. PMC9673319, F6
Automatic matches of the figure's words to Homo sapiens gene names (unchecked): BDNF, SORCS1, ABO, VPS35, PSD, ADAM17
Automatic matches of the figure's words to Mus musculus gene names (unchecked): Bdnf, Sorcs1, Abo, Vps35, oe, Psd, Adam17

Caption: SorCS1 localization and signaling relevant to AD. SorCS1 localization is restricted to cell soma and dendrites. Box A) SorCS1 forms homodimers, but also heterodimers with Sortilin via SorCS1 prodomain, and with SorCS2/3. Box B) SorCS1 binds APP in vesicular compartments; however, SorCS1 variants control APP sorting in different manner. While SorCS1b mediates APP trafficking towards PM, SorCS1c blocks it. Box C) SorCS1 binds TrkB, which inhibits TrkB activation by BDNF stimulation. SorCS1 might be responsible (marked “?”) for TrkB sorting between TGN, PM and recycling pathway. Box D) This figure schematizes the possible consequences of SorCS1 loss and gain of function. In homeostatic state (middle panel), SorCS1 binds APP and the retromer complex via its VPS35 subunit. This protein complex is internalized and later recycled into TGN. SorCS1c remains in complex with APP and retromer, which retains APP in TGN, and subsequently regulates its cleavage by BACE1 and γ-secretase. This way SorCS1 could control the physiological levels of secreted sAPPβ and Aβ. The abortion of SorCS1c-VPS35 interaction (left panel) enhances the APP anterograde trafficking causing an increased production and release of neurotoxic Aβ and sAPPβ. SorCS1 overexpression (OE; right panel) seems to strengthen the APP retention in TGN, thus significantly reducing the production and secretion of Aβ and sAPPβ, which has a neuroprotective effect against the formation of Aβ oligomers. Box E) SorCS1 is a substrate for PSEN1/2 and ADAM17, which attenuates its protein levels. However, molecular mechanisms involved in this regulation are unknown. Box F) SorCS1 sorts and recycles a number of synaptic receptors including Neurexin, AMPAR or Neuroligin at the postsynaptic side, by which it establishes the correct axon-to-dendrite polarization of synaptic proteins, processes critical for correct neurotransmission, connectivity, and synaptic plasticity
